Pathway: methylglyoxal degradation
Organism: Brucella abortus (strain S19)

Class: Secondary metabolite metabolism

Sub-pathway: (R)-lactate from methylglyoxal
Step 2 of 2: Hydroxyacylglutathione hydrolase, gene gloB (BAbS19_I18160), UniProt B2S889, EC 3.1.2.6
  an S-(2-hydroxyacyl)glutathione + H2O = a 2-hydroxy carboxylate + glutathione + H(+) [RHEA:21864]
  Cofactors: Zn(2+)
  Evidence for the pathway: by sequence model
